Smoking-Induced CXCL14 Expression in the Human Airway Epithelium Links Chronic Obstructive Pulmonary Disease to Lung Cancer
Smoking-Induced CXCL14 Expression in the Human Airway Epithelium Links Chronic Obstructive Pulmonary Disease to Lung Cancer. Renat Shaykhiev, et al. Am J Respir Cell Mol Biol. 2013 Sep;49(3):418-425. PMC3824052, F2

Characterization of CXCL14-associated, transcriptome-wide changes in the SAE of COPD smokers. (A) Ingenuity molecular pathway analysis. Molecular pathways with strong contributions by genes correlating with CXCL14 expression in the SAE of COPD smokers (Spearman correlation ρ ≥ 0.4, P < 0.05; Table E1) are shown on the abscissa. The “ratio” (the number of pathway genes that correlate with CXCL14 expression, compared with the total number of genes in the pathway) is plotted on the ordinate. The significance of enrichment (P value based on the Fisher exact test) is indicated for each pathway. (B) Functional category analysis. Genes correlating with CXCL14 in the SAE of COPD smokers, identified as already described, were grouped into dominant functional categories, based on a search of the available literature. Nodes indicate individual genes; gene symbols and coefficients of correlation with CXCL14 (Spearman ρ) are shown. Edges indicate the relationship between the genes and associated functional categories.

Text mining of the figure suggests these Homo sapiens genes: MUC13, JUP, CXCL14, ST14
